MNXR167654: reaction in the MetaNetX namespace

Reaction: 2 Fe(II)-[cytochrome b5] + (11Z,14Z)-eicosadienoyl-CoA + O2 = 2 Fe(III)-[cytochrome b5] + (8Z,11Z,14Z)-eicosatrienoyl-CoA + 2 H2O
Not balanced or not checked.
Compounds:
- Fe(II)-[cytochrome b5] (MNXM1090125; rheaG:10438)
- (11Z,14Z)-eicosadienoyl-CoA (MNXM1371294; chebi:76410), C41H66N7O17P3S, charge -4, SMILES CCCCC/C=C\C/C=C\CCCCCCCCCC(=O)SCCNC(=O)CCNC(=O)[C@H](O)C(C)(C)COP(=O)([O-])OP(=O)([O-])OC[C@H]1O[C@@H](N2C=NC3=C2N=CN=C3N)[C@H](O)[C@@H]1OP(=O)([O-])[O-]
- O2 (MNXM735438; chebi:15379), O2, charge 0, SMILES O=O
- Fe(III)-[cytochrome b5] (MNXM1090126; rheaG:10439)
- (8Z,11Z,14Z)-eicosatrienoyl-CoA (MNXM1104037; chebi:74264), C41H64N7O17P3S, charge -4, SMILES CCCCC/C=C\C/C=C\C/C=C\CCCCCCC(=O)SCCNC(=O)CCNC(=O)[C@H](O)C(C)(C)COP(=O)([O-])OP(=O)([O-])OC[C@H]1O[C@@H](N2C=NC3=C2N=CN=C3N)[C@H](O)[C@@H]1OP(=O)([O-])[O-]
- H2O (WATER; mnx:WATER), H2O, charge 0, SMILES [H]O[H]

The same reaction in each source database:
- Rhea 39567: (11Z,14Z)-eicosadienoyl-CoA + 2 Fe(II)-[cytochrome b5] + O2 + 2 H(+) = (8Z,11Z,14Z)-eicosatrienoyl-CoA + 2 Fe(III)-[cytochrome b5] + 2 H2O
